Intricate signaling pathways linking obesity to cancer progression
Unraveling molecular interconnections and identifying potential therapeutic targets of significance in obesity-cancer link. Alanoud Abdulla, et al. J Natl Cancer Cent. 2025 Feb;5(1). PMC11873641, F4

Intricate signaling pathways linking obesity to cancer progression. This figure provides a detailed account of the multiple signaling pathways implicated in connecting obesity to cancer. Insulin and IGF-1, when bound to their respective receptors (IR and IGF-1R), trigger the PI3K/AKT/mTOR signaling pathway. This cascade promotes tumor cell proliferation and invasion. Adiponectin, a hormone released predominantly by adipose tissue, interacts with ADIPO-R1 and ADIPO-R2. This binding initiates the LKB1/AMPK pathway which subsequently inhibits the mTOR pathway, acting as a counter-mechanism against tumor proliferation and metastasis. The insulin-driven PI3K/AKT pathway facilitates glucose uptake into cells via glucose transporters. Elevated glucose concentrations then amplify the Wnt/β-catenin signaling, further propelling tumor cell proliferation and invasion. Leptin, another hormone from adipose tissue, upon binding to its receptor OB-R, instigates the MAPK pathway. This cascade enhances cellular proliferation, augmenting tumor growth. Inflammatory cytokines IL-6 and TNFα, once bound to their receptors (IL-6R and TNF-R), activate the JAK/STAT/NF-kB signaling pathway. This cascade not only shields cells from apoptosis but also accentuates proliferation and metastasis. RAS and myc, being oncogenic proteins, modulate the expression of various metabolic enzymes. Their actions ramp up glycolysis, providing an energetic and metabolic advantage to tumor cells, leading to accelerated proliferation. ADIPO-R, adiponectin receptor; β-Cat, β-catenin; IGF-1, insulin growth factor; IGF-1R, insulin growth factor-1 receptor; IL6, interleukin 6; IL-6R, interleukin 6 receptor; IR, insulin reception; OB-R, leptin receptor; TNFα, tumor necrosis factor α; TNF-R, tumor necrosis factor receptor

Possible Homo sapiens genes, matched automatically to the figure's text: IGF1, IGF1R, MTOR, MYC, IL6
